# BTK
Type: protein
Organism: Homo sapiens
Identifier: Q06187
Protein name: Tyrosine-protein kinase BTK

Curated causal relations that act on it:
GNA12 (Guanine nucleotide-binding protein subunit alpha-12) up-regulates the activity of BTK by binding.
  Evidence (PMID 9796816; Homo sapiens, HEK-293 cell): Here we show that Ga12 binds directly to, and stimulates the activity of, Bruton's tyrosine kinase (Btk) and a Ras GTPase-activating protein, Gap1m, in vitro and in vivo

GNAQ (Guanine nucleotide-binding protein G(q) subunit alpha) up-regulates the activity of BTK by binding.
  Evidence (PMID 9305846; Spodoptera frugiperda, SF-9 cell): AlF− 4-activated Gaq-GDP increased Btk activity as expected, whereas AlF− 4 alone had no stimulatory effect (Table 1), so we conclude that Gaq directly stimulates Btk kinase activity

BTK (Tyrosine-protein kinase BTK) up-regulates BTK by phosphorylation at Tyr551 (RYVLDDEyTSSVGSK).
  Evidence (PMID 8630736; Homo sapiens, B-lymphocyte): Overexpression of btk with a src family kinase increases tyrosine phosphorylation and catalytic activity of btk. This occurs by transphosphorylation at y551 in the btk catalytic domain and the enhancement of btk autophosphorylation at a second site. We mapped the major btk autophosphorylation site to y223 within the sh3 domain

JAK2 (Tyrosine-protein kinase JAK2) up-regulates the activity of BTK by phosphorylation.
  Evidence (PMID 15007095; Homo sapiens): Jak2 and Lyn coimmunoprecipitated with Btk and phosphorylated Btk on tyrosine (XREF_FIG C).

LYN (Tyrosine-protein kinase Lyn) up-regulates BTK by phosphorylation at Tyr551 (RYVLDDEyTSSVGSK).
  Evidence (PMID 8630736; Homo sapiens, B-lymphocyte): Phosphorylation at y551 requires lyn kinase activity, indicating that y551 is a transphosphorylation site \ this transphosphorylation at y551 is followed by phosphorylation at a second site, which is dependent on btk catalytic activity.

PI3K (complex: PIK3R1, PIK3CA) up-regulates the activity of BTK by phosphorylation.
  Evidence (PMID 10201980; Mus musculus, myeloma cell line): Activation of Btk occurs by transphosphorylation of tyrosine 551 in the catalytic domain, resulting in a dramatic increase in the catalytic activity of the kinase (11, 12, 13). This allows for autophosphorylation at tyrosine 223 in the SH3 domain (14). Both Lyn and Syk have been demonstrated to be involved in BCR-mediated Btk activation (11), but processes that drive colocalization of these kinases are ill-defined. Recently, it was suggested that phosphatidylinositol 3-kinase (PI3-K) is also involved in Btk activation

PIK3CA (Phosphatidylinositol 4,5-bisphosphate 3-kinase catalytic subunit alpha isoform) up-regulates the activity of BTK by phosphorylation.
  Evidence (PMID 10201980; Mus musculus, myeloma cell line): Activation of Btk occurs by transphosphorylation of tyrosine 551 in the catalytic domain, resulting in a dramatic increase in the catalytic activity of the kinase (11, 12, 13). This allows for autophosphorylation at tyrosine 223 in the SH3 domain (14). Both Lyn and Syk have been demonstrated to be involved in BCR-mediated Btk activation (11), but processes that drive colocalization of these kinases are ill-defined. Recently, it was suggested that phosphatidylinositol 3-kinase (PI3-K) is also involved in Btk activation

SRC (Proto-oncogene tyrosine-protein kinase Src) up-regulates the activity of BTK by phosphorylation at Tyr551 (RYVLDDEyTSSVGSK).
  Evidence (PMID 8629002; Homo sapiens): This interaction of BTK with SRC kinases transphosphorylated BTK on tyrosine at residue 551, which led to BTK activation.

SYK (Tyrosine-protein kinase SYK) up-regulates the activity of BTK by phosphorylation at Tyr551 (RYVLDDEyTSSVGSK).
  Evidence (PMID 11226282; Homo sapiens): We have demonstrated that BLNK mediates Syk-dependent Btk activation. In a reconstitution cell system, coexpression of BLNK allows Syk to phosphorylate Btk on its tyrosine 551, leading to the enhancement of Btk activity.

9-(1-Methyl-4-pyrazolyl)-1-[1-(1-oxoprop-2-enyl)-2,3-dihydroindol-6-yl]-2-benzo[h][1,6]naphthyridinone (chemical) down-regulates the activity of BTK by chemical inhibition.
  Evidence (PMID 24556163; in vitro): BTK is a member of the TEC family of non-receptor tyrosine kinases whose deregulation has been implicated in a variety of B-cell-related diseases. We have used structure-based drug design in conjunction with kinome profiling and cellular assays to develop a potent, selective, and irreversible BTK kinase inhibitor, QL47, which covalently modifies Cys481. QL47 inhibits BTK kinase activity with an IC50 of 7 nM, inhibits autophosphorylation of BTK on Tyr223 in cells with an EC50 of 475 nM, and inhibits phosphorylation of a downstream effector PLCγ2 (Tyr759) with an EC50 of 318 nM.

acalabrutinib (chemical) down-regulates the activity of BTK by chemical inhibition.
  Evidence (PMID 35597428; Homo sapiens, BTO:0006414): As expected, ibrutinib and acalabrutinib also inhibited autophosphorylation of BTK (on Y223)

ibrutinib (chemical) down-regulates BTK by chemical inhibition.
  Evidence (Other; Homo sapiens; Selleck)

PTPRG (Receptor-type tyrosine-protein phosphatase gamma) down-regulates the activity of BTK by dephosphorylation at Tyr223 (LKKVVALyDYMPMNA).
  Evidence (PMID 25624455; in vitro): PTPRG activation by the P1-WD peptide affected the tyrosine phosphorylation of several signaling molecules. Data analysis identified 31 molecules whose phosphorylation was modified in a statistically significant manner (Table I). inhibition of ABL1, BMX, BTK, DAB1, ITGB1, JAK2, KDR, KIT, LIMK1, MET, PDGFRB, SHC1, and VCL correlates with tyrosine dephosphorylation. In contrast, SRC inhibition correlates with hyperphosphorylation of the inhibitory Tyr530 residue and with dephosphorylation of the activatory Tyr419. Moreover, CDK2 and CTTN inhibition correlates with a hyperphosphorylation of the inhibitory Tyr15 and Tyr470, respectively. In contrast, a subgroup of 13 proteins, including BLNK, DOK2, ERBB2, GRIN2B, INSR, PDGFRA, PRKCD, PXN, STAT1, STAT2, STAT3, STAT5A, and ZAP70, appears to be activated by PTPRG activity.

ABL1 (Tyrosine-protein kinase ABL1) down-regulates the activity of BTK by phosphorylation at Tyr223 (LKKVVALyDYMPMNA).
  Evidence (PMID 12445832; Homo sapiens): In this report we describe for the first time that ABL1 and Btk physically interact and that ABL1 can phosphorylate tyrosine 223 in the SH3 domain of Btk.   This is presumably due to the negative regulatory effectof Btk SH3 domain phosphorylation caused by ABL1,which would result in a decreased catalytic activity ofBtk resulting in impaired autophosphorylation.

AKT1 (RAC-alpha serine/threonine-protein kinase) destabilizes BTK by phosphorylation at Ser51 (FERGRRGsKKGSIDV), Thr495 (EMRHRFQtQQLLEMC).
  Evidence (PMID 23754751; Homo sapiens, NAMALWA cell): The activated serine/threonine kinase Akt/protein kinase B (PKB) phosphorylated Btk on two sites prior to 14-3-3ζ binding. The interaction sites were mapped to phosphoserine pS51 in the pleckstrin homology domain and phosphothreonine pT495 in the kinase domain.

ITK (Tyrosine-protein kinase ITK/TSK) down-regulates the activity of BTK by phosphorylation at Tyr223 (LKKVVALyDYMPMNA).
  Evidence (PMID 12573241; in vitro): Btk-SH3 mutant Y223A was not phosphorylated by Itk. Tec family protein tyrosine kinases (TFKs) play a central role in hematopoietic cellular signaling. Initial activation takes place through specific tyrosine phosphorylation situated in the activation loop. In Btk, the SH3 domain mutation Y223F results in enhanced fibroblast transformation, implying that the SH3 domain may play a negative regulatory role

PRKCB (Protein kinase C beta type) down-regulates the activity of BTK by phosphorylation at Ser180 (GSLKPGSsHRKTKKP).
  Evidence (PMID 11598012; Homo sapiens, RAMOS cell): We provide direct evidence that PKCbeta acts as a feedback loop inhibitor of Btk activation. Inhibition of PKCbeta results in a dramatic increase in B-cell receptor (BCR)-mediated Ca2+ signaling. We identified a highly conserved PKCbeta serine phosphorylation site in a short linker within the Tec homology domain of Btk. Mutation of this phosphorylation site led to enhanced tyrosine phosphorylation and membrane association of Btk, and augmented BCR and FcepsilonRI-mediated signaling in B and mast cells, respectively.   This deductive analysis indicated that PKCbeta phosphorylates S180 in the region bisecting the Btk motif (BM) and the PRR of the TH domain.

TEC (Tyrosine-protein kinase Tec) down-regulates the activity of BTK by phosphorylation at Tyr223 (LKKVVALyDYMPMNA).
  Evidence (PMID 12573241; Homo sapiens): Tec family protein tyrosine kinases (TFKs) play a central role in hematopoietic cellular signaling. Initial activation takes place through specific tyrosine phosphorylation situated in the activation loop. Further activation occurs within the SH3 domain via a transphosphorylation mechanism, which for Bruton's tyrosine kinase (Btk) affects tyrosine 223. In Btk, the SH3 domain mutation Y223F results in enhanced fibroblast transformation, implying that the SH3 domain may play a negative regulatory role

ABL1 (Tyrosine-protein kinase ABL1) acts, with unknown effect, on BTK by phosphorylation at Tyr223 (LKKVVALyDYMPMNA).
  Evidence (PMID 12445832; Homo sapiens, HeLa cell): In this report we describe for the first time that c-Abl and Btk physically interact and that c-Abl can phosphorylate tyrosine 223 in the SH3 domain of Btk